Possible Homo sapiens genes, matched automatically to the figure's text: POLN, PCLAF, POLE4, RFC3, PCNA, UBC, ISG15, POLE, WDR48, UBA7, FANCI, RPA2, FAAP20, POLK, FANCL, ATRIP, ATR, RFC4, CENPS, RPA1, FANCC, POLD2, FANCE, DTL, SLX4, FANCA, CENPX, ERCC4, EME1, FANCG, POLH, FANCM, RBX1, FAAP24, EME2, SPIDR, VCP, UBB, TIMELESS, BLM, ATM, MPG, MBD4, HUS1, NBN, OGG1, EYA1, APEX1, RFC1, SUMO1, EYA2, RFC2, NSD2, XRCC1, ABL1, LIG1, KPNA2, POLB, TDG, CHEK2, PARG, PNKP, PIAS4, MDC1, TERF2, MRE11, BRCC3, BARD1, TP53, BABAM2, TINF2, ACD
Possible Mus musculus genes, matched automatically to the figure's text: Poln, Pclaf, Pole4, Rfc3, Pcna, Ubc, Isg15, Pole, Wdr48, Uba7, Fanci, Rpa2, Faap20, Polk, Fancl, Atrip, Atr, Rfc4, Cenps, Rpa1, Fancc, Pold2, Fance, Dtl, Slx4, Fanca, Cenpx, Ercc4, Eme1, Fancg, Polh, Fancm, Rbx1, Faap24, Eme2, Spidr, Vcp, Timeless, Blm, Atm, Mpg, Mbd4, Hus1, Nbn, Ogg1, Eya1, Apex1, Rfc1, epi, Sumo1, Eya2, Rfc2, Nel1, Nsd2, Xrcc1, Abl1, Lig1, Kpna2, Polb, Tdg, Chek2, Parg, Pnkp, H34, Pias4, H2ac20, H2bc12, H2ax, Mdc1, Terf2, H2bc21, Brcc3, Bard1, Babam2, Tinf2, Acd

Caption: A) DNA bypass B) DNA DSB response C) HDR D) FA E) BER. Overexpressed genes are highlighted in red and yellow. Red indicates that the genes function in other repair pathways besides the pathway indicated. Grey edges represent protein-protein interactions.
Paper: The overexpression of DNA repair genes in invasive ductal and lobular breast carcinomas: Insights on individual variations and precision medicine. Ruwaa I. Mohamed, et al. PLoS One. 2021;16(3):e0247837. PMC7932549, F2
Pathway figure: Overexpression of DNA repair genes in invasive ductal and lobular breast carcinomas: Insights on individual variations and precision medicine
